Organism: Corynebacterium urealyticum (strain ATCC 43042 / DSM 7109)

Sub-pathway: S-adenosyl-L-methionine from L-methionine
Step 1 of 1: S-adenosylmethionine synthase, gene metK (cu0975), UniProt B1VDN7, EC 2.5.1.6
  L-methionine + ATP + H2O = S-adenosyl-L-methionine + phosphate + diphosphate [RHEA:21080]
  Cofactors: Mg(2+), K(+)
  Location: Cytoplasm
  Function: Catalyzes the formation of S-adenosylmethionine (AdoMet) from methionine and ATP. The overall synthetic reaction is composed of two sequential steps, AdoMet formation and the subsequent tripolyphosphate hydrolysis which occurs prior to release of AdoMet from the enzyme.
  Evidence for the pathway: by sequence model

Pathway: S-adenosyl-L-methionine biosynthesis (amino-acid biosynthesis) in Corynebacterium urealyticum (strain ATCC 43042 / DSM 7109).
